Selection and analysis of potential biomarkers
UMI‐77 Ameliorates Lipopolysaccharide‐Induced Sepsis‐Associated Encephalopathy by Modulating the Brain‐Gut Axis. Yu Ke, et al. Brain Behav. 2026 Jan;16(1). PMC12796848, F4

The selection and analysis of potential biomarkers. (a) ROC curve analysis of 5‐Hydroxy‐tryptophan in brain tissue with AUC = 1; (b) ROC curve analysis of L‐Phenylalanine in brain tissue with AUC = 0.797; (c) ROC curve analysis of L‐Tyrosine in intestinal tissue with AUC = 1; (d) A common pathway involved by the three metabolites
